N5-carboxyaminoimidazole ribonucleotide synthetase (Phosphoribosylaminoimidazole carboxylase ATPase subunit, purK, UniProt P09029)

Organism: Escherichia coli K-12
EC: 6.3.4.18
Copies in the complex: 2

Reactions catalysed
5-Aminoimidazole ribonucleotide + Hydrogen carbonate + Adenosine triphosphate => N5-Carboxyaminoimidazole ribonucleotide + Adenosine diphosphate + Phosphate + 2 Hydrogen Ion
5-Aminoimidazole ribonucleotide + Hydrogen carbonate + Adenosine triphosphate => 5-Phosphoribosyl-5-carboxyaminoimidazole + Adenosine diphosphate + Phosphate + Hydrogen Ion

Function
Involved in phosphoribosylaminoimidazole carboxylase activity. Possesses an ATPase activity that is dependent on the presence of AIR (aminoimidazole ribonucleotide). The association of purK and purE produces an enzyme complex capable of converting AIR to CAIR efficiently under physiological condition.